cholesterol biosynthesis II (via 24,25-dihydrolanosterol) (MetaCyc pathway; reactions matched in BKMS-react)

1. 5alpha-Cholest-7-en-3beta-ol = 5alpha-cholest-8-en-3beta-ol
   enzyme: cholestenol DELTA-isomerase (EC 5.3.3.5) [Homo sapiens EBP; Mus musculus Ebp; Arabidopsis thaliana At1g20050]
   note: natural substrates
   ids: KEGG R03353; MetaCyc RXN66-25; BRENDA BR3
2. 5alpha-cholest-7-en-3beta-ol + 2 ferrocytochrome b5 + O2 + 2 H+ = cholesta-5,7-dien-3beta-ol + 2 ferricytochrome b5 + 2 H2O
   enzyme: DELTA7-sterol 5(6)-desaturase (EC 1.14.19.20) [Homo sapiens SC5D; Mus musculus Sc5d; Saccharomyces cerevisiae S288C ERG3; Arabidopsis thaliana STE1, HDF7]
   note: natural substrates
   ids: KEGG R07215; MetaCyc 1.14.21.6-RXN; SABIO-RK 14442; BRENDA BS258666,BS432737
3. cholesterol + NADP+ = cholesta-5,7-dien-3beta-ol + NADPH + H+
   enzyme: 7-dehydrocholesterol reductase (EC 1.3.1.21) [Homo sapiens DHCR7; Mus musculus Dhcr7; Arabidopsis thaliana DWF5]
   note: natural substrates
   ids: KEGG R01456; MetaCyc RXN66-323; SABIO-RK 1634; BRENDA BR33764
4. 4,4-dimethyl-5alpha-cholesta-8,14-dien-3beta-ol + NADPH = 4,4-dimethyl-5alpha-cholesta-8-en-3beta-ol + NADP+
   enzyme: DELTA14-sterol reductase (EC 1.3.1.70) [Homo sapiens TM7SF2, LBR; Mus musculus Tm7sf2, Lbr; Saccharomyces cerevisiae S288C ERG24; Arabidopsis thaliana FK]
   note: natural substrates
   ids: MetaCyc RXN66-14; BRENDA BS189391
5. lanosterol + NADPH = 4,4,14alpha-trimethyl-5alpha-cholesta-8-en-3beta-ol + NADP+
   enzyme: DELTA24-sterol reductase (EC 1.3.1.72) [Homo sapiens DHCR24; Mus musculus Dhcr24; Arabidopsis thaliana DIM]
   note: natural substrates
   ids: KEGG R03689; MetaCyc RXN66-10; BRENDA BS189402
6. 4alpha-methyl-5alpha-cholesta-8-en-3-ol + dioxygen + ferrocytochrome b5 + H+ = 4alpha-carboxy-5alpha-cholesta-8-en-3beta-ol + ferricytochrome b5 + H2O
   enzyme: 4alpha-methylsterol monooxygenase (EC 1.14.18.9) [Homo sapiens MSMO1; Mus musculus Msmo1; Arabidopsis thaliana SMO1-1, SMO1-2, SMO1-3, SMO2-1, SMO2-2]
   note: Requires cytochrome b5. Also acts on 4α-methyl-5α-cholest-7-en-3β-ol. The sterol can be based on cycloartenol as well as lanosterol.; natural substrates, protein
   ids: MetaCyc RXN-13710
7. 4,4-dimethyl-5alpha-cholesta-8-en-3beta-ol + dioxygen + ferrocytochrome b5 + H+ = 4alpha-carboxy-4beta-methyl-5alpha-cholesta-8-en-3beta-ol + ferricytochrome b5 + H2O
   enzyme: 4alpha-methylsterol monooxygenase (EC 1.14.18.9) [Homo sapiens MSMO1; Mus musculus Msmo1; Arabidopsis thaliana SMO1-1, SMO1-2, SMO1-3, SMO2-1, SMO2-2]
   note: Requires cytochrome b5. Also acts on 4α-methyl-5α-cholest-7-en-3β-ol. The sterol can be based on cycloartenol as well as lanosterol.; natural substrates, protein
   ids: MetaCyc RXN-13711
8. 24,25-dihydrolanosterol + dioxygen + reduced [NADPH-hemoprotein reductase] = 4,4-dimethyl-5-alpha-cholesta-8,14-dien-3-beta-ol + formate + H2O + oxidized [NADPH-hemoprotein reductase] + H+
   enzyme: sterol 14alpha-demethylase (EC 1.14.14.154) [Homo sapiens CYP51A1; Mus musculus Cyp51a1; Saccharomyces cerevisiae S288C ERG11; Arabidopsis thaliana CYP51G1]
   note: natural substrates, generic, protein
   ids: MetaCyc RXN-13707
9. 4alpha-methyl-5alpha-cholesta-8-en-3-ol + NADP+ = 4alpha-methyl-5alpha-cholesta-8-en-3-one + NADPH + H+
   enzyme: 3beta-hydroxysteroid 3-dehydrogenase (EC 1.1.1.270) [Homo sapiens HSD3B1, AKR1C1, HSD17B7, DHRS11; Mus musculus Hsd3b1, Hsd3b4, Hsd3b5, Hsd17b7, Dhrs11; Saccharomyces cerevisiae S288C ERG27]
   note: natural substrates
   ids: MetaCyc RXN66-19
10. zymostenol + NADP+ = H+ + 5alpha-cholesta-8-en-3-one + NADPH
   enzyme: 3beta-hydroxysteroid 3-dehydrogenase (EC 1.1.1.270) [Homo sapiens HSD3B1, AKR1C1, HSD17B7, DHRS11; Mus musculus Hsd3b1, Hsd3b4, Hsd3b5, Hsd17b7, Dhrs11; Saccharomyces cerevisiae S288C ERG27]
   note: natural substrates
   ids: MetaCyc RXN66-24
11. 4alpha-carboxy-5alpha-cholesta-8-en-3beta-ol + NADP+ = 5alpha-cholesta-8-en-3-one + CO2 + NADPH
   enzyme: 3beta-hydroxysteroid-4alpha-carboxylate 3-dehydrogenase (decarboxylating) (EC 1.1.1.170) [Homo sapiens NSDHL; Mus musculus Nsdhl; Saccharomyces cerevisiae S288C ERG26; Arabidopsis thaliana 3BETAHSD/D3]
   note: natural substrates
   ids: MetaCyc RXN66-23; BRENDA BS422643
12. 4alpha-carboxy-5alpha-cholesta-8-en-3beta-ol + NAD+ = 5alpha-cholesta-8-en-3-one + CO2 + NADH
   enzyme: 3beta-hydroxysteroid-4alpha-carboxylate 3-dehydrogenase (decarboxylating) (EC 1.1.1.170) [Homo sapiens NSDHL; Mus musculus Nsdhl; Saccharomyces cerevisiae S288C ERG26; Arabidopsis thaliana 3BETAHSD/D3]
   note: natural substrates
   ids: MetaCyc RXN66-23_WOP
13. 4alpha-carboxy-4beta-methyl-5alpha-cholesta-8-en-3beta-ol + NADP+ = 4alpha-methyl-5alpha-cholesta-8-en-3-one + NADPH + CO2
   enzyme: 3beta-hydroxysteroid-4alpha-carboxylate 3-dehydrogenase (decarboxylating) (EC 1.1.1.170) [Homo sapiens NSDHL; Mus musculus Nsdhl; Saccharomyces cerevisiae S288C ERG26; Arabidopsis thaliana 3BETAHSD/D3]
   note: natural substrates
   ids: MetaCyc RXN66-18; BRENDA BS422641
14. 4alpha-carboxy-4beta-methyl-5alpha-cholesta-8-en-3beta-ol + NAD+ = 4alpha-methyl-5alpha-cholesta-8-en-3-one + NADH + CO2
   enzyme: 3beta-hydroxysteroid-4alpha-carboxylate 3-dehydrogenase (decarboxylating) (EC 1.1.1.170) [Homo sapiens NSDHL; Mus musculus Nsdhl; Saccharomyces cerevisiae S288C ERG26; Arabidopsis thaliana 3BETAHSD/D3]
   note: natural substrates
   ids: MetaCyc RXN66-18_WOP
Gene names in square brackets are Swiss-Prot proteins with that EC number.